mono-(2-ethylhexyl)phthalate
organism not stated, Comparative Toxicogenomics Database, MeSH C016599

Interactions in context:
- [Finasteride co-treated with prochloraz co-treated with vinclozolin co-treated with mono-(2-ethylhexyl)phthalate] inhibits the reaction [Metribolone results in increased activity of AR protein] (PMID 20132345)
- Dexamethasone promotes the reaction [[mono-(2-ethylhexyl)phthalate co-treated with NR1I2 protein] results in increased expression of CYP3A4 mRNA] (PMID 18332045)
- Mifepristone inhibits the reaction [Dexamethasone promotes the reaction [[mono-(2-ethylhexyl)phthalate co-treated with NR1I2 protein] results in increased expression of CYP3A4 mRNA]] (PMID 18332045)
- [mono-(2-ethylhexyl)phthalate co-treated with NR1I2 protein] results in increased expression of CYP3A4 mRNA (PMID 18332045)
- mono-(2-ethylhexyl)phthalate binds to and results in increased activity of PPARG protein (PMID 17400580)
